Curated chemical-gene interactions, Comparative Toxicogenomics Database (part 1 of 2)
Organism: Mus musculus

The compound results in increased expression of mRNA:
- Acta2, Cd36, Fasn, Il6, Pparg, Scd1, Tgfb1 (PMID 30935970)
- Agt, Agtr1a, Ccl2, Il1b, Tnf (PMID 21925196)
- Cyp1a1, Cyp1a2, Cyp1b1 (PMID 12117779)

The compound results in increased expression of protein:
- Cav1, Cyp1a1 (PMID 18786521)
- Il6, Tnf (PMID 23099484)
- Crp (PMID 30935970)
- Vcam1 (PMID 20406653)

The compound results in decreased expression of mRNA:
- Ppara, Rxra (PMID 19467301)
- Adipoq (PMID 21925196)

The compound results in increased activity of protein:
- Ahr (PMID 21775728)
- Cyp1a1 (PMID 12505372)

The compound results in increased phosphorylation of protein:
- Mapk1, Mapk3 (PMID 20406653)

The compound binds to protein:
- Ahr (PMID 20728228)

The compound results in decreased susceptibility to protein:
- INS (PMID 24231106)

Interactions in context:
- the compound inhibits the reaction [Dietary Fats results in increased expression of ABCB1A mRNA] (PMID 19467301)
- the compound inhibits the reaction [Dietary Fats results in increased expression of ABCD4 mRNA] (PMID 19467301)
- the compound inhibits the reaction [Dietary Fats results in increased expression of ABHD13 mRNA] (PMID 19467301)
- the compound inhibits the reaction [Dietary Fats results in increased expression of ABHD6 mRNA] (PMID 19467301)
- the compound inhibits the reaction [Dietary Fats results in increased expression of ACAA1A mRNA] (PMID 19467301)
- the compound inhibits the reaction [Dietary Fats results in increased expression of ACAD11 mRNA] (PMID 19467301)
- the compound inhibits the reaction [Dietary Fats results in increased expression of ACADL mRNA] (PMID 19467301)
- the compound inhibits the reaction [Dietary Fats results in increased expression of ACADM mRNA] (PMID 19467301)
- the compound inhibits the reaction [Dietary Fats results in increased expression of ACOT3 mRNA] (PMID 19467301)
- the compound inhibits the reaction [Dietary Fats results in increased expression of ACSL1 mRNA] (PMID 19467301)
- the compound inhibits the reaction [Dietary Fats results in increased expression of ACSM3 mRNA] (PMID 19467301)
- the compound inhibits the reaction [Dietary Fats results in increased expression of ACSM5 mRNA] (PMID 19467301)
- the compound inhibits the reaction [Dietary Fats results in increased expression of ADAP2 mRNA] (PMID 19467301)
- the compound inhibits the reaction [Dietary Fats results in increased expression of ADCY6 mRNA] (PMID 19467301)
- the compound inhibits the reaction [Dietary Fats results in increased expression of ADGRG2 mRNA] (PMID 19467301)
- the compound inhibits the reaction [Dietary Fats results in increased expression of ADSS1 mRNA] (PMID 19467301)
- the compound inhibits the reaction [Dietary Fats results in increased expression of AFG3L2 mRNA] (PMID 19467301)
- the compound inhibits the reaction [Dietary Fats results in increased expression of AGT mRNA] (PMID 19467301)
- the compound binds to and affects the localization of AHR protein (PMID 21292640)
- [the compound binds to and affects the localization of AHR protein] which results in increased expression of CYP1A1 mRNA (PMID 21292640)
- the compound binds to and results in increased activity of AHR protein (PMID 12628580, 15099731)
- [the compound co-treated with 3,4,5,3',4'-pentachlorobiphenyl co-treated with 3,4,5,3',4',5'-hexachlorobiphenyl co-treated with 2,3,3',4,4'-pentachlorobiphenyl co-treated with 2,3',4,4',5-pentachlorobiphenyl co-treated with 2,2',3',4,4',5-hexachlorobiphenyl co-treated with 2,4,5,2',4',5'-hexachlorobiphenyl co-treated with PCB 180] promotes the reaction [AHR protein results in increased expression of CYP1A2 mRNA] (PMID 20961953)
- the compound promotes the reaction [AHR protein results in increased expression of CYP1A2] (PMID 20961953)
- the compound promotes the reaction [CAV1 protein binds to AHR protein] (PMID 18786521)
- AHR affects the susceptibility to the compound (PMID 12117779)
- AHR mRNA affects the susceptibility to the compound (PMID 31306034)
- [AHR protein co-treated with CYP1A2 protein] affects the susceptibility to [the compound co-treated with 3,4,5,3',4'-pentachlorobiphenyl co-treated with 3,4,5,3',4',5'-hexachlorobiphenyl co-treated with 2,3,3',4,4'-pentachlorobiphenyl co-treated with 2,3',4,4',5-pentachlorobiphenyl co-treated with 2,2',3',4,4',5-hexachlorobiphenyl co-treated with 2,4,5,2',4',5'-hexachlorobiphenyl co-treated with PCB 180] (PMID 20961953)
- AHR protein promotes the reaction [the compound results in increased expression of CYP1A1 mRNA] (PMID 25734695)
- AHR protein promotes the reaction [the compound results in increased expression of TNF mRNA] (PMID 25734695)
- the compound inhibits the reaction [Dietary Fats results in increased expression of AIFM2 mRNA] (PMID 19467301)
- the compound inhibits the reaction [Dietary Fats results in increased expression of AK2 mRNA] (PMID 19467301)
- the compound inhibits the reaction [Dietary Fats results in increased expression of AK4 mRNA] (PMID 19467301)
- the compound inhibits the reaction [Dietary Fats results in increased expression of AKAP8 mRNA] (PMID 19467301)
- the compound inhibits the reaction [Dietary Fats results in increased expression of AKR1C6 mRNA] (PMID 19467301)
- the compound inhibits the reaction [Dietary Fats results in increased expression of ALAS1 mRNA] (PMID 19467301)
- the compound inhibits the reaction [Dietary Fats results in increased expression of ALDH3A2 mRNA] (PMID 19467301)
- the compound inhibits the reaction [Dietary Fats results in increased expression of AMN1 mRNA] (PMID 19467301)
- the compound inhibits the reaction [Dietary Fats results in increased expression of ANKRD12 mRNA] (PMID 19467301)
- the compound inhibits the reaction [Dietary Fats results in increased expression of ANKRD17 mRNA] (PMID 19467301)
- the compound inhibits the reaction [Dietary Fats results in increased expression of ANKRD28 mRNA] (PMID 19467301)
- the compound inhibits the reaction [Dietary Fats results in increased expression of ANPEP mRNA] (PMID 19467301)
- the compound inhibits the reaction [Dietary Fats results in increased expression of AOX3 mRNA] (PMID 19467301)
- the compound inhibits the reaction [Dietary Fats results in increased expression of APOA5 mRNA] (PMID 19467301)
- the compound inhibits the reaction [Dietary Fats results in increased expression of APOL7A mRNA] (PMID 19467301)
- the compound inhibits the reaction [Dietary Fats results in increased expression of APTX mRNA] (PMID 19467301)
- the compound inhibits the reaction [Dietary Fats results in increased expression of AQP11 mRNA] (PMID 19467301)
- the compound inhibits the reaction [Dietary Fats results in increased expression of AQP4 mRNA] (PMID 19467301)
- the compound inhibits the reaction [Dietary Fats results in increased expression of ARHGAP21 mRNA] (PMID 19467301)
- the compound inhibits the reaction [Dietary Fats results in increased expression of ARIH2 mRNA] (PMID 19467301)
- the compound inhibits the reaction [Dietary Fats results in increased expression of ARSA mRNA] (PMID 19467301)
- the compound inhibits the reaction [Dietary Fats results in increased expression of ASL mRNA] (PMID 19467301)
- the compound inhibits the reaction [Dietary Fats results in increased expression of ATG16L1 mRNA] (PMID 19467301)
- the compound inhibits the reaction [Dietary Fats results in increased expression of ATL2 mRNA] (PMID 19467301)
- the compound inhibits the reaction [Dietary Fats results in increased expression of ATP11C mRNA] (PMID 19467301)
- the compound inhibits the reaction [Dietary Fats results in increased expression of ATP6V1E1 mRNA] (PMID 19467301)
- the compound inhibits the reaction [Dietary Fats results in increased expression of ATXN10 mRNA] (PMID 19467301)
- the compound inhibits the reaction [Dietary Fats results in increased expression of BBOX1 mRNA] (PMID 19467301)
- the compound inhibits the reaction [Dietary Fats results in increased expression of BDH1 mRNA] (PMID 19467301)
- the compound inhibits the reaction [Dietary Fats results in increased expression of BNIP3 mRNA] (PMID 19467301)
- the compound inhibits the reaction [Dietary Fats results in increased expression of BRCC3 mRNA] (PMID 19467301)
- the compound inhibits the reaction [Dietary Fats results in increased expression of BTF3L4 mRNA] (PMID 19467301)
- the compound inhibits the reaction [Dietary Fats results in increased expression of C8A mRNA] (PMID 19467301)
- the compound inhibits the reaction [Dietary Fats results in increased expression of CAMK2N1 mRNA] (PMID 19467301)
- the compound inhibits the reaction [Dietary Fats results in increased expression of CAR3 mRNA] (PMID 19467301)
- the compound inhibits the reaction [Dietary Fats results in increased expression of CAR5A mRNA] (PMID 19467301)
- the compound inhibits the reaction [Dietary Fats results in increased expression of CAR8 mRNA] (PMID 19467301)
- CAV1 mutant form inhibits the reaction [the compound results in increased expression of VCAM1 protein] (PMID 20406653)
- CAV1 mutant form inhibits the reaction [the compound results in increased phosphorylation of and results in increased activity of MAPK1 protein] (PMID 20406653)
- CAV1 mutant form inhibits the reaction [the compound results in increased phosphorylation of and results in increased activity of MAPK3 protein] (PMID 20406653)
- CAV1 protein promotes the reaction [the compound results in increased expression of CYP1A1 protein] (PMID 18786521)
- the compound inhibits the reaction [Dietary Fats results in increased expression of CCNE1 mRNA] (PMID 19467301)
- the compound inhibits the reaction [Dietary Fats results in increased expression of CENPA mRNA] (PMID 19467301)
- the compound inhibits the reaction [Dietary Fats results in increased expression of CEP63 mRNA] (PMID 19467301)
- the compound inhibits the reaction [Dietary Fats results in increased expression of CES1F mRNA] (PMID 19467301)
- the compound inhibits the reaction [Dietary Fats results in increased expression of CES3 mRNA] (PMID 19467301)
- the compound inhibits the reaction [Dietary Fats results in increased expression of CFHR1 mRNA] (PMID 19467301)
- the compound inhibits the reaction [Dietary Fats results in increased expression of CHCHD10 mRNA] (PMID 19467301)
- the compound inhibits the reaction [Dietary Fats results in increased expression of CHN2 mRNA] (PMID 19467301)
- the compound inhibits the reaction [Dietary Fats results in increased expression of CLEC2H mRNA] (PMID 19467301)
- the compound inhibits the reaction [Dietary Fats results in increased expression of CLIP1 mRNA] (PMID 19467301)
- the compound inhibits the reaction [Dietary Fats results in increased expression of CLMN mRNA] (PMID 19467301)
- the compound inhibits the reaction [Dietary Fats results in increased expression of CLN8 mRNA] (PMID 19467301)
- the compound inhibits the reaction [Dietary Fats results in increased expression of CLU mRNA] (PMID 19467301)
- the compound inhibits the reaction [Dietary Fats results in increased expression of CNMD mRNA] (PMID 19467301)
- the compound inhibits the reaction [Dietary Fats results in increased expression of CNN3 mRNA] (PMID 19467301)
- the compound inhibits the reaction [Dietary Fats results in increased expression of COBLL1 mRNA] (PMID 19467301)
- the compound inhibits the reaction [Dietary Fats results in increased expression of COQ10B mRNA] (PMID 19467301)
- the compound inhibits the reaction [Dietary Fats results in increased expression of CPT1A mRNA] (PMID 19467301)
- the compound inhibits the reaction [Dietary Fats results in increased expression of CRY2 mRNA] (PMID 19467301)
- the compound inhibits the reaction [Dietary Fats results in increased expression of CSRP2 mRNA] (PMID 19467301)
- the compound inhibits the reaction [Dietary Fats results in increased expression of CTSH mRNA] (PMID 19467301)
- 2,4,5,2',4',5'-hexachlorobiphenyl inhibits the reaction [the compound results in increased expression of CYP1A1 mRNA] (PMID 12628580)
- alpha-naphthoflavone inhibits the reaction [the compound results in increased expression of CYP1A1 mRNA] (PMID 23099484)
- CYP1A2 results in decreased susceptibility to the compound (PMID 21571617)
- the compound inhibits the reaction [Dietary Fats results in increased expression of CYP27A1 mRNA] (PMID 19467301)
- the compound inhibits the reaction [Dietary Fats results in increased expression of CYP2C23 mRNA] (PMID 19467301)
- the compound inhibits the reaction [Dietary Fats results in increased expression of CYP2C37 mRNA] (PMID 19467301)
- the compound inhibits the reaction [Dietary Fats results in increased expression of CYP2D10 mRNA] (PMID 19467301)
- the compound inhibits the reaction [Dietary Fats results in increased expression of CYP2D26 mRNA] (PMID 19467301)
- the compound inhibits the reaction [Dietary Fats results in increased expression of CYP3A25 mRNA] (PMID 19467301)
- the compound inhibits the reaction [Dietary Fats results in increased expression of CYP4A31 mRNA] (PMID 19467301)
- the compound inhibits the reaction [Dietary Fats results in increased expression of CYP7A1 mRNA] (PMID 19467301)
- the compound inhibits the reaction [Dietary Fats results in increased expression of D1ERTD507E mRNA] (PMID 19467301)
- the compound inhibits the reaction [Dietary Fats results in increased expression of DBP mRNA] (PMID 19467301)
- the compound inhibits the reaction [Dietary Fats results in increased expression of DCAF11 mRNA] (PMID 19467301)
- the compound inhibits the reaction [Dietary Fats results in increased expression of DCUN1D3 mRNA] (PMID 19467301)
- the compound inhibits the reaction [Dietary Fats results in increased expression of DDX5 mRNA] (PMID 19467301)
- the compound inhibits the reaction [Dietary Fats results in increased expression of DGAT2 mRNA] (PMID 19467301)
- the compound inhibits the reaction [Dietary Fats results in increased expression of DHFR mRNA] (PMID 19467301)
- the compound inhibits the reaction [Dietary Fats results in increased expression of DHRS4 mRNA] (PMID 19467301)
- the compound inhibits the reaction [Dietary Fats results in increased expression of DLX4 mRNA] (PMID 19467301)
- the compound inhibits the reaction [Dietary Fats results in increased expression of DNAJA2 mRNA] (PMID 19467301)
- the compound inhibits the reaction [Dietary Fats results in increased expression of DNAJB6 mRNA] (PMID 19467301)
- the compound inhibits the reaction [Dietary Fats results in increased expression of DNASE1 mRNA] (PMID 19467301)
- the compound inhibits the reaction [Dietary Fats results in increased expression of DOCK9 mRNA] (PMID 19467301)
- the compound inhibits the reaction [Dietary Fats results in increased expression of DPYS mRNA] (PMID 19467301)
- the compound inhibits the reaction [Dietary Fats results in increased expression of DSC2 mRNA] (PMID 19467301)
- the compound inhibits the reaction [Dietary Fats results in increased expression of DSG2 mRNA] (PMID 19467301)
- the compound inhibits the reaction [Dietary Fats results in increased expression of ECH1 mRNA] (PMID 19467301)
- the compound inhibits the reaction [Dietary Fats results in increased expression of EEIG1 mRNA] (PMID 19467301)
- the compound inhibits the reaction [Dietary Fats results in increased expression of EFHD2 mRNA] (PMID 19467301)
- the compound inhibits the reaction [Dietary Fats results in increased expression of EIF1 mRNA] (PMID 19467301)
- the compound inhibits the reaction [Dietary Fats results in increased expression of EIF1AY mRNA] (PMID 19467301)
- the compound inhibits the reaction [Dietary Fats results in increased expression of EIF4EBP2 mRNA] (PMID 19467301)
- the compound inhibits the reaction [Dietary Fats results in increased expression of ELL2 mRNA] (PMID 19467301)
- the compound inhibits the reaction [Dietary Fats results in increased expression of ENHO mRNA] (PMID 19467301)
- the compound inhibits the reaction [Dietary Fats results in increased expression of ENPP2 mRNA] (PMID 19467301)
- the compound inhibits the reaction [Dietary Fats results in increased expression of ENTREP1 mRNA] (PMID 19467301)
- the compound inhibits the reaction [Dietary Fats results in increased expression of EPB41 mRNA] (PMID 19467301)
- the compound inhibits the reaction [Dietary Fats results in increased expression of EPHX2 mRNA] (PMID 19467301)
- the compound inhibits the reaction [Dietary Fats results in increased expression of ERC1 mRNA] (PMID 19467301)
- the compound inhibits the reaction [Dietary Fats results in increased expression of ESR1 mRNA] (PMID 19467301)
- the compound inhibits the reaction [Dietary Fats results in increased expression of F5 mRNA] (PMID 19467301)
- the compound inhibits the reaction [Dietary Fats results in increased expression of FAM107A mRNA] (PMID 19467301)
- the compound inhibits the reaction [Dietary Fats results in increased expression of FAM107B mRNA] (PMID 19467301)
- the compound inhibits the reaction [Dietary Fats results in increased expression of FANCE mRNA] (PMID 19467301)
- the compound inhibits the reaction [Dietary Fats results in increased expression of FBXL4 mRNA] (PMID 19467301)
- the compound inhibits the reaction [Dietary Fats results in increased expression of FCGRT mRNA] (PMID 19467301)
- the compound inhibits the reaction [Dietary Fats results in increased expression of FECH mRNA] (PMID 19467301)
- the compound inhibits the reaction [Dietary Fats results in increased expression of FGF1 mRNA] (PMID 19467301)
- the compound inhibits the reaction [Dietary Fats results in increased expression of FKBP5 mRNA] (PMID 19467301)
- the compound inhibits the reaction [Dietary Fats results in increased expression of FMO5 mRNA] (PMID 19467301)
- the compound inhibits the reaction [Dietary Fats results in increased expression of FN3K mRNA] (PMID 19467301)
- the compound inhibits the reaction [Dietary Fats results in increased expression of FNIP1 mRNA] (PMID 19467301)
- the compound inhibits the reaction [Dietary Fats results in increased expression of FOXA3 mRNA] (PMID 19467301)
- the compound inhibits the reaction [Dietary Fats results in increased expression of FOXO1 mRNA] (PMID 19467301)
- the compound inhibits the reaction [Dietary Fats results in increased expression of FOXP2 mRNA] (PMID 19467301)
- the compound inhibits the reaction [Dietary Fats results in increased expression of GABPA mRNA] (PMID 19467301)
- the compound inhibits the reaction [Dietary Fats results in increased expression of GBA2 mRNA] (PMID 19467301)
- the compound inhibits the reaction [Dietary Fats results in increased expression of GDA mRNA] (PMID 19467301)
- the compound inhibits the reaction [Dietary Fats results in increased expression of GFUS mRNA] (PMID 19467301)
- the compound inhibits the reaction [Dietary Fats results in increased expression of GNA12 mRNA] (PMID 19467301)
- the compound inhibits the reaction [Dietary Fats results in increased expression of GNE mRNA] (PMID 19467301)
- the compound inhibits the reaction [Dietary Fats results in increased expression of GPAT4 mRNA] (PMID 19467301)
- the compound inhibits the reaction [Dietary Fats results in increased expression of GPD1L mRNA] (PMID 19467301)
- the compound inhibits the reaction [Dietary Fats results in increased expression of GPR155 mRNA] (PMID 19467301)
- the compound inhibits the reaction [Dietary Fats results in increased expression of GPR61 mRNA] (PMID 19467301)
- the compound inhibits the reaction [Dietary Fats results in increased expression of GPT2 mRNA] (PMID 19467301)
- the compound inhibits the reaction [Dietary Fats results in increased expression of GSTT2 mRNA] (PMID 19467301)
- the compound inhibits the reaction [Dietary Fats results in increased expression of GTF2H1 mRNA] (PMID 19467301)
- the compound inhibits the reaction [Dietary Fats results in increased expression of GUK1 mRNA] (PMID 19467301)
- the compound inhibits the reaction [Dietary Fats results in increased expression of HADHA mRNA] (PMID 19467301)
- the compound inhibits the reaction [Dietary Fats results in increased expression of HADHB mRNA] (PMID 19467301)
- the compound inhibits the reaction [Dietary Fats results in increased expression of HAGH mRNA] (PMID 19467301)
- the compound inhibits the reaction [Dietary Fats results in increased expression of HC mRNA] (PMID 19467301)
- the compound inhibits the reaction [Dietary Fats results in increased expression of HERPUD1 mRNA] (PMID 19467301)
- the compound inhibits the reaction [Dietary Fats results in increased expression of HLF mRNA] (PMID 19467301)
- the compound inhibits the reaction [Dietary Fats results in increased expression of HNRNPK mRNA] (PMID 19467301)
- the compound inhibits the reaction [Dietary Fats results in increased expression of HOMER2 mRNA] (PMID 19467301)
- the compound inhibits the reaction [Dietary Fats results in increased expression of HPN mRNA] (PMID 19467301)
- the compound inhibits the reaction [Dietary Fats results in increased expression of HS6ST1 mRNA] (PMID 19467301)
- the compound inhibits the reaction [Dietary Fats results in increased expression of HSD11B1 mRNA] (PMID 19467301)
- the compound inhibits the reaction [Dietary Fats results in increased expression of HSD17B11 mRNA] (PMID 19467301)
- the compound inhibits the reaction [Dietary Fats results in increased expression of HSPA9 mRNA] (PMID 19467301)
- the compound inhibits the reaction [Dietary Fats results in increased expression of HUWE1 mRNA] (PMID 19467301)
- the compound inhibits the reaction [Dietary Fats results in increased expression of IDH3A mRNA] (PMID 19467301)
- the compound inhibits the reaction [Dietary Fats results in increased expression of IGFALS mRNA] (PMID 19467301)
- the compound inhibits the reaction [Dietary Fats results in increased expression of IGFBP2 mRNA] (PMID 19467301)
- the compound inhibits the reaction [Dietary Fats results in increased expression of IGFBP4 mRNA] (PMID 19467301)
- the compound inhibits the reaction [Dietary Fats results in increased expression of IL12RB1 mRNA] (PMID 19467301)
- the compound inhibits the reaction [Dietary Fats results in increased expression of IL1RAP mRNA] (PMID 19467301)
- the compound inhibits the reaction [Dietary Fats results in increased expression of IL6RA mRNA] (PMID 19467301)
- the compound inhibits the reaction [Dietary Fats results in increased expression of ILDR2 mRNA] (PMID 19467301)
- the compound inhibits the reaction [Dietary Fats results in increased expression of INF2 mRNA] (PMID 19467301)
- the compound inhibits the reaction [INS protein results in increased uptake of Glucose] (PMID 24231106)
- Resveratrol inhibits the reaction [the compound inhibits the reaction [INS protein results in increased uptake of Glucose]] (PMID 24231106)
- Resveratrol inhibits the reaction [the compound results in decreased susceptibility to INS protein] (PMID 24231106)
- the compound inhibits the reaction [Dietary Fats results in increased expression of INSR mRNA] (PMID 19467301)
- the compound inhibits the reaction [Dietary Fats results in increased expression of IPMK mRNA] (PMID 19467301)
- the compound inhibits the reaction [Dietary Fats results in increased expression of IPO5 mRNA] (PMID 19467301)
- the compound inhibits the reaction [Dietary Fats results in increased expression of IQGAP2 mRNA] (PMID 19467301)
- the compound inhibits the reaction [Dietary Fats results in increased expression of ISY1 mRNA] (PMID 19467301)
- the compound inhibits the reaction [Dietary Fats results in increased expression of ITGA4 mRNA] (PMID 19467301)
- the compound inhibits the reaction [Dietary Fats results in increased expression of ITIH4 mRNA] (PMID 19467301)
- the compound inhibits the reaction [Dietary Fats results in increased expression of ITPRIPL1 mRNA] (PMID 19467301)
- the compound inhibits the reaction [Dietary Fats results in increased expression of IVNS1ABP mRNA] (PMID 19467301)
- the compound inhibits the reaction [Dietary Fats results in increased expression of JAM3 mRNA] (PMID 19467301)
- the compound inhibits the reaction [Dietary Fats results in increased expression of KCNK5 mRNA] (PMID 19467301)
- the compound inhibits the reaction [Dietary Fats results in increased expression of KCNN2 mRNA] (PMID 19467301)
- the compound inhibits the reaction [Dietary Fats results in increased expression of KLF1 mRNA] (PMID 19467301)
- the compound inhibits the reaction [Dietary Fats results in increased expression of KLF13 mRNA] (PMID 19467301)
- the compound inhibits the reaction [Dietary Fats results in increased expression of KLHL11 mRNA] (PMID 19467301)
- the compound inhibits the reaction [Dietary Fats results in increased expression of KNG1 mRNA] (PMID 19467301)
- the compound inhibits the reaction [Dietary Fats results in increased expression of KRT5 mRNA] (PMID 19467301)
- the compound inhibits the reaction [Dietary Fats results in increased expression of LECT2 mRNA] (PMID 19467301)
- the compound inhibits the reaction [Dietary Fats results in increased expression of LIMA1 mRNA] (PMID 19467301)
- the compound inhibits the reaction [Dietary Fats results in increased expression of LIN7A mRNA] (PMID 19467301)
- the compound inhibits the reaction [Dietary Fats results in increased expression of LIPG mRNA] (PMID 19467301)

Compound: 3,4,3',4'-tetrachlorobiphenyl (MeSH C028451)
